Schematic illustration of breakdown of AA through the nonenzymatic and enzymatic pathways
Arachidonic acid-derived signaling lipids and functions in impaired healing. Sandeep Dhall, et al. Wound Repair Regen. ;23(5):644-656. PMC4837701, F1

Schematic illustration of breakdown of AA through the nonenzymatic and enzymatic pathways. AA breaks down via the nonenzymatic pathways in the presence of elevated levels of oxidative stress to give rise to 8- and 5-isoprostanes. The enzymatic pathway of AA metabolism can occur via three categories. Cytochrome P450 (P450s) modify AA to result in epoxyeicosatrienoic acids (EETs) and hydroxyeicosatetranoic acids (16–20 series of HETEs). The same metabolite (HETE) can also be achieved via the lipoxygenase pathways of AA modification (5, 12, and 15 HETE’s). The lipoxygenase metabolizes AA to the leukotrienes, in particular cystenyl leukotrienes, cys-LTD4 and cys-LTE4. The cyclooxygenase (COX) pathway is subdivided to give AA breakdown products thromboxanes A2 (TXA2) and stable metabolite TXB2, prostacyclin (PGI2) and stable metabolite 6kPGF1α, prostaglandin E2 (PGE2) and PGF2α.
